Ortholog: transcriptional regulator HMO1
KEGG ortholog K22483
Symbol: HMO1

Functional classification:
* KEGG Orthology (KO) > Brite Hierarchies > Protein families: genetic information processing > Transcription factors
* Transcription factors > Eukaryotic type > beta-Scaffold factors with minor groove contacts > Other HMG box factors

Genes in model organisms:
* Saccharomyces cerevisiae (budding yeast): HMO1

Cross-references:
* COG: COG5648

References:
* Lu J et al. Characterization of a high mobility group 1/2 homolog in yeast. J Biol Chem 271:33678-85 (1996) PMID:8969238
* Lavoie H et al. Evolutionary tinkering with conserved components of a transcriptional regulatory network. PLoS Biol 8:e1000329 (2010) doi:10.1371/journal.pbio.1000329
